Cutaneous Hyperpigmentation in Megaloblastic Anemia: a Five Year Retrospective Review
Cutaneous Hyperpigmentation in Megaloblastic Anemia: a Five Year Retrospective Review. Somanath Padhi, et al. Mediterr J Hematol Infect Dis. 2016;8(1):e2016021. PMC4848022, F5

The postulated biochemical mechanism of hyperpigmentation in megaloblastic anemia., The 4 most accepted mechanisms involved are: 1) low methylcobalamin level in melanocytes leads to reduced level of reduced glutathione (GSSH); which in turn activates Tyrosinase enzyme in melanin synthesis pathway, 2) defective DNA synthesis activates Microphthalmia-associated transcription factor (MITF); which causes activation of both Tyrosinase and Tyrosinase related protein 1 and 2 (TRP 1and 2), 3) hyperhomocysteinemia leads to accumulation of cysteine leading to increased melanin synthesis, 4) defective melanin transfer from the melanocytes to adjacent megaloblastic keratinocytes. Increased angiogenesis secondary to upregulation of dermal vascular endothelial growth factor (VEGF) may also lead to increased pigmentation. Both histopathologic and ultrastructural studies have postulated that hyperpigmentation is due to increased number of basal melanocytes as well as increased melanosomes.

Candidate Homo sapiens genes, from OCR of the figure and alias matching: PRSS1, RANBP2, TRP-AGG2-5, TRPC1, TYRP1, DCT, TRP-AGG2-6, MITF
